Reaction: (2S)-2-hydroxy-3,4-dioxopentyl phosphate = 3-hydroxy-2,4-dioxopentyl phosphate
Mass and charge balanced.
Compounds:
- (2S)-2-hydroxy-3,4-dioxopentyl phosphate (MNXM101151; chebi:71677), C5H7O7P, charge -2, SMILES CC(=O)C(=O)[C@@H](O)COP(=O)([O-])[O-]
- 3-hydroxy-2,4-dioxopentyl phosphate (MNXM36480; chebi:84359), C5H7O7P, charge -2, SMILES CC(=O)C(O)C(=O)COP(=O)([O-])[O-]

The same reaction in each source database:
- KEGG: (4S)-4-Hydroxy-5-phosphooxypentane-2,3-dione <=> 3-Hydroxy-5-phosphooxypentane-2,4-dione
- MetaCyc: (2S)-2-hydroxy-3,4-dioxopentyl phosphate => 3-hydroxy-2,4-dioxopentyl phosphate
- Rhea: (2S)-2-hydroxy-3,4-dioxopentyl phosphate = 3-hydroxy-2,4-dioxopentyl phosphate
- ModelSEED: 4-hydroxy-2,3-pentanedione-5-phosphate = 3-hydroxy-2,4-pentadione-5-phosphate

Names: (4S)-4-hydroxy-5-phosphooxypentane-2,3-dione aldose-ketose-isomerase; (4S)-4-hydroxy-5-phosphooxypentane-2,3-dione isomerase
EC numbers: 5.3.1.32 ((4S)-4-hydroxy-5-phosphooxypentane-2,3-dione isomerase)
Source identifiers: KEGG R10939, MetaCyc RXN-15216, Rhea 44360, ModelSEED rxn48389
MetaNetX MNXR114247
